# SdaR regulon

Organism: Clostridium butyricum 5521
Source: RegPrecise 3
Regulator type: Transcription factor
Regulation mode: activator
Size: 2 genes in 1 operons
Method: comparative genomics reconstruction; positions are relative to the first gene's start codon

Regulated operons:
Operon grtP-garK
  Site: AATTGTTCAAATGCACAAAA at -120 (score 6.4)
  grtP (CBY_1134): D-glycerate transporter, GntP family
  garK (CBY_1133): Glycerate kinase (EC 2.7.1.31)

Biological process: Glycerate utilization
Effector: D-glycerate
Regulator family: SdaR
Regulator locus tag: CBY_1135
Regulog: SdaR - Clostridia-1
